Carlr (MGI:MGI:1914024)
Organism: Mus musculus
Type: Gene Ontology causal activity model

Annotated activities:
- Carlr acts causally upstream of or within negative regulation of mitochondrial fission [PMID 24710105]
- Carlr acts causally upstream of or within cellular response to anoxia [PMID 24710105]
- Carlr acts causally upstream of or within regulation of miRNA-mediated gene silencing [PMID 24710105]
- Carlr acts causally upstream of or within regulation of miRNA metabolic process [PMID 24710105]
- Carlr has pre-miRNA binding [PMID 24710105]
Other statements:
- Carlr (located in cytoplasm) [PMID 24710105]